Insect hormone biosynthesis

ModelSEED model template for fungi. Each reaction is followed by the functional roles that bring it into a model.

NADP + 2-trans,6-trans-Farnesol <=> NADPH + H+ + 2-trans,6-trans-Farnesal (rxn02337; conditional)
  requires: farnesol dehydrogenase (EC 1.1.1.216)
H2O + Farnesyldiphosphate <=> PPi + Farnesol (rxn11530; conditional)
NADPH + O2 + H+ + Methyl farnesoate <=> H2O + NADP + Juvenile hormone III (rxn11534; conditional)
H2O + Juvenile hormone III <=> H+ + Methanol + Juvenile hormone III acid (rxn11535; conditional)
  requires: juvenile-hormone esterase (EC 3.1.1.59)
S-Adenosyl-L-methionine + Juvenile hormone III acid <=> S-Adenosyl-homocysteine + Juvenile hormone III (rxn11537; conditional)
H2O + Juvenile hormone III <=> (10S)-Juvenile hormone III diol (rxn11539; gapfilling)
H2O + (10S)-Juvenile hormone III diol <=> H+ + Methanol + (10S)-Juvenile hormone III acid diol (rxn11536; conditional)
  requires: juvenile-hormone esterase (EC 3.1.1.59)
H2O + Juvenile hormone III acid <=> (10S)-Juvenile hormone III acid diol (rxn11538; gapfilling)
O2 + Ecdysone <=> H2O2 + 3-Dehydroecdysone (rxn01707; conditional)
  requires: ecdysone oxidase (EC 1.1.3.16)
NADH + H+ + 3-Dehydroecdysone <=> NAD + 3-Epiecdysone (rxn11526; gapfilling)
NADH + H+ + 3-Dehydroecdysone <=> NAD + Ecdysone (rxn11527; gapfilling)
ATP + (10S)-Juvenile hormone III diol <=> ADP + H+ + (10S)-Juvenile hormone III diol phosphate (rxn11540; gapfilling)